Organism: Pyrococcus furiosus (strain ATCC 43587 / DSM 3638 / JCM 8422 / Vc1)

Member: Probable deoxyhypusine synthase, gene dys (PF0292), UniProt Q8U407, EC 2.5.1.46
  [eIF5A protein]-L-lysine + spermidine = [eIF5A protein]-deoxyhypusine + propane-1,3-diamine [RHEA:33299]
  Cofactors: NAD(+)
  Evidence for the pathway: by sequence model

Pathway: eIF5A hypusination (protein modification) in Pyrococcus furiosus (strain ATCC 43587 / DSM 3638 / JCM 8422 / Vc1).
